Lactose degradation in Streptococcus pneumoniae serotype 4 (strain ATCC BAA-334 / TIGR4)

Class: Carbohydrate metabolism

Sub-pathway: D-galactose 6-phosphate and beta-D-glucose from lactose 6-phosphate
Step 1 of 1: 6-phospho-beta-galactosidase 1, gene lacG1 (SP_0477), UniProt Q97SA9, EC 3.2.1.85
  a 6-phospho-beta-D-galactoside + H2O = D-galactose 6-phosphate + an alcohol [RHEA:24568]
  Evidence for the pathway: by sequence model
Step 1 of 1: 6-phospho-beta-galactosidase 2, gene lacG2 (SP_1184), UniProt Q97QL9, EC 3.2.1.85
  a 6-phospho-beta-D-galactoside + H2O = D-galactose 6-phosphate + an alcohol [RHEA:24568]
  Evidence for the pathway: by sequence model
